Organism: Rattus norvegicus (Rat)

Member: Polyunsaturated fatty acid lipoxygenase ALOX12, gene Alox12, UniProt F1LQ70, EC 1.13.11.-, 1.13.11.31, 1.13.11.33
  (5Z,8Z,11Z,14Z)-eicosatetraenoate + O2 => (12S)-hydroperoxy-(5Z,8Z,10E,14Z)-eicosatetraenoate [RHEA:10428] PMID:23382512
  2 leukotriene A4 + O2 + 2 H2O = 2 lipoxin A4 [RHEA:48584] PMID:23382512
  2 leukotriene A4 + O2 + 2 H2O = 2 lipoxin B4 [RHEA:48588] PMID:23382512
  (5Z,8Z,11Z,14Z)-eicosatetraenoate + O2 => (15S)-hydroperoxy-(5Z,8Z,11Z,13E)-eicosatetraenoate [RHEA:16869]
  (14S)-hydroperoxy-(4Z,7Z,10Z,12E,16Z,19Z)-docosahexaenoate => (13S,14S)-epoxy-(4Z,7Z,9E,11E,16Z,19Z)-docosahexaenoate + H2O [RHEA:53532]
  N-(5Z,8Z,11Z,14Z)-eicosatetraenoyl-L-alanine + O2 => N-(15S)-hydroperoxy-(5Z,8Z,11Z,13E)-eicosatetraenoyl-alanine [RHEA:50184]
  N-(5Z,8Z,11Z,14Z)-eicosatetraenoyl-L-alanine + O2 => N-(12S)-hydroperoxy-(5Z,8Z,10E,14Z)-eicosatetraenoyl-alanine [RHEA:50172]
  N-(5Z,8Z,11Z,14Z)-eicosatetraenoyl-gamma-aminobutanoate + O2 => N-(15S)-hydroperoxy-(5Z,8Z,11Z,13E)-eicosatetraenoyl-gamma-aminobutanoate [RHEA:50180]
  N-(5Z,8Z,11Z,14Z)-eicosatetraenoyl-gamma-aminobutanoate + O2 => N-(12S)-hydroperoxy-(5Z,8Z,10E,14Z)-eicosatetraenoyl-gamma-aminobutanoate [RHEA:50176]
  N-(5Z,8Z,11Z,14Z)-eicosatetraenoyl-glycine + O2 => N-(15S)-hydroperoxy-(5Z,8Z,11Z,13E)-eicosatetraenoyl-glycine [RHEA:50188]
  N-(5Z,8Z,11Z,14Z)-eicosatetraenoyl-glycine + O2 => N-(12S)-hydroperoxy-(5Z,8Z,10E,14Z)-eicosatetraenoyl-glycine [RHEA:50168]
  N-(5Z,8Z,11Z,14Z)-eicosatetraenoyl-taurine + O2 => N-(12S)-hydroperoxy-(5Z,8Z,10E,14Z)-eicosatetraenoyl-taurine [RHEA:50160]
  N-(5Z,8Z,11Z,14Z)-eicosatetraenoyl-taurine + O2 => N-(15S)-hydroperoxy-(5Z,8Z,11Z,13E)-eicosatetraenoyl-taurine [RHEA:50156]
  (4Z,7Z,10Z,13Z,16Z,19Z)-docosahexaenoate + O2 => (14S)-hydroperoxy-(4Z,7Z,10Z,12E,16Z,19Z)-docosahexaenoate [RHEA:41332]
  (7S)-hydroperoxy-(4Z,8E,10Z,13Z,16Z,19Z)-docosahexaenoate + O2 => (7S,14S)-dihydroperoxy-(4Z,8E,10Z,12E,16Z,19Z)-docosahexaenoate [RHEA:64724]
  (7S)-hydroperoxy-(4Z,8E,10Z,13Z,16Z,19Z)-docosahexaenoate + O2 => (7S,17S)-dihydroperoxy-(4Z,8E,10Z,13Z,15E,19Z)-docosahexaenoate [RHEA:64728]
  (5Z,8Z,11Z,14Z,17Z)-eicosapentaenoate + O2 => (12S)-hydroperoxy-(5Z,8Z,10E,14Z,17Z)-eicosapentaenoate [RHEA:48704]
  (8Z,11Z,14Z)-eicosatrienoate + O2 => (12S)-hydroperoxy-(8Z,10E,14Z)-eicosatrienoate [RHEA:41328]
  (9Z,12Z)-octadecadienoate + O2 => (13S)-hydroperoxy-(9Z,11E)-octadecadienoate [RHEA:22780]
  (5Z,8Z,11Z)-eicosatrienoate + O2 => (12S)-hydroperoxy-(5Z,8Z,10E)-eicosatrienoate [RHEA:41324]
  (14R,15S)-epoxy-(5Z,8Z,11Z)-eicosatrienoate + O2 => (12S)-hydroperoxy-(14R,15S)-epoxy-(5Z,8Z,10E)-eicosatrienoate [RHEA:50276]
  (14S,15R)-epoxy-(5Z,8Z,11Z)-eicosatrienoate + O2 => (12S)-hydroperoxy-(14S,15R)-epoxy-(5Z,8Z,10E)-eicosatrienoate [RHEA:50284]
  Cofactors: Fe cation
  Regulation: Activated by EGF. Arachidonic acid conversion is inhibited by (13S,14S)-epoxy-(4Z,7Z,9E,11E,16Z,19Z)-docosahexaenoate (13S,14S-epoxy-DHA) (By similarity). Arachidonate 12-lipoxygenase activity is decreased when PH decreases from 7.4 to 6 (By similarity).
  Location: Cytoplasm, cytosol. Membrane
  Function: Catalyzes the regio and stereo-specific incorporation of molecular oxygen into free and esterified polyunsaturated fatty acids generating lipid hydroperoxides that can be further reduced to the corresponding hydroxy species (PubMed:23382512). Mainly converts arachidonate ((5Z,8Z,11Z,14Z)-eicosatetraenoate) to the specific bioactive lipid (12S)-hydroperoxyeicosatetraenoate/(12S)-HPETE. Through the production of bioactive lipids like (12S)-HPETE it regulates different biological processes including platelet activation. It can also catalyze the epoxidation of double bonds of polyunsaturated fatty acids such as (14S)-hydroperoxy-docosahexaenoate/(14S)-HPDHA resulting in the formation of (13S,14S)-epoxy-DHA. Furthermore, it may participate in the sequential oxidations of DHA ((4Z,7Z,10Z,13Z,16Z,19Z)-docosahexaenoate) to generate specialized pro-resolving mediators (SPMs) like resolvin D5 ((7S,17S)-diHPDHA) and (7S,14S)-diHPDHA, that actively down-regulate the immune response and have anti-aggregation properties with platelets (By similarity). An additional function involves a multistep process by which it transforms leukotriene A4/LTA4 into the bioactive lipids lipoxin A4/LXA4 and lipoxin B4/LXB4, both are vasoactive and LXA4 may regulate neutrophil function via occupancy of specific recognition sites (PubMed:23382512). Can also peroxidize linoleate ((9Z,12Z)-octadecadienoate) to (13S)-hydroperoxyoctadecadienoate/ (13S-HPODE) (By similarity). Due to its role in regulating both the expression of the vascular endothelial growth factor (VEGF, an angiogenic factor involved in the survival and metastasis of solid tumors) and the expression of integrin beta-1 (known to affect tumor cell migration and proliferation), it can be regarded as protumorigenic. Important for cell survival, as it may play a role not only in proliferation but also in the prevention of apoptosis in vascular smooth muscle cells (By similarity).
  Evidence for the pathway: experimental (PMID:23382512)
Member: Arachidonate 12-lipoxygenase, 12R-type, gene Alox12b, UniProt Q2KMM4, EC 1.13.11.-
  (5Z,8Z,11Z,14Z)-eicosatetraenoate + O2 => (12R)-hydroperoxy-(5Z,8Z,10E,14Z)-eicosatetraenoate [RHEA:41336] PMID:23382512
  N-[omega-(9Z,12Z)-octadecadienoyloxy]acyl-beta-D-glucosyl-(1<->1)-octadecasphing-4E-enine + O2 => N-[omega-(9R)-hydroperoxy-(10E,12Z)-octadecadienoyloxy]acyl-beta-D-glucosyl-(1<->1)-octadecasphing-4E-enine [RHEA:40495]
  a N-[omega-(9Z,12Z)-octadecadienoyloxy]-acylsphin-4E-enine + O2 => a N-[omega-(9R)-hydroperoxy-(10E,12Z)-octadecadienoyloxy]-acylsphin-4E-enine [RHEA:41239]
  (6Z,9Z,12Z)-octadecatrienoate + O2 => 10-hydroperoxy-(6Z,8E,12Z)-octadecatrienoate [RHEA:43476]
  (4Z,7Z,10Z,13Z,16Z,19Z)-docosahexaenoate + O2 => 14-hydroperoxy-(4Z,7Z,10Z,12E,16Z,19Z)-docosahexaenoate [RHEA:43472]
  (8Z,11Z,14Z)-eicosatrienoate + O2 => (8Z,10E,14Z)-12-hydroperoxyeicosatrienoate [RHEA:43468]
  (5Z,8Z,11Z,14Z,17Z)-eicosapentaenoate + O2 => (5Z,7Z,8Z,10E,14Z,17Z)-12-hydroperoxyeicosapentaenoate [RHEA:41344]
  (6Z,9Z,12Z)-octadecatrienoate + O2 => 10R-hydroperoxy-(6Z,8E,12Z)-octadecatrienoate [RHEA:41340]
  1-O-methyl-(5Z,8Z,11Z,14Z)-eicosatetraenoate + O2 => 1-O-methyl (5Z,8Z,10E,12R,14Z)-hydroperoxyiecosatetraenoate [RHEA:41311]
  1-O-methyl-(5Z,8Z,11Z,14Z)-eicosatetraenoate + O2 => 1-O-methyl-8-hydroperoxy-(5Z,9E,11Z,14Z)-eicosatetraenoate [RHEA:43480]
  1-O-methyl-(5Z,8Z,11Z,14Z)-eicosatetraenoate + O2 => 1-O-methyl-(8R)-hydroperoxy-(5Z,9E,11Z,14Z)-eicosatrienoate [RHEA:61868]
  1-O-methyl-(9Z,12Z)-octadecadienoate + O2 => 1-O-methyl-(9R)-hydroperoxy-(10E,12Z)-octadecadienoate [RHEA:61872]
  1-O-methyl-20-hydroxy-(5Z,8Z,11Z,14Z)-eicosatetraenoate + O2 => 1-O-methyl-8-hydroperoxy-20-hydroxy-(5Z,9E,11Z,14Z)-eicosatetraenoate [RHEA:61876]
  1-O-methyl-20-hydroxy-(5Z,8Z,11Z,14Z)-eicosatetraenoate + O2 => 1-O-methyl-12-hydroperoxy-20-hydroxy-(5Z,8Z,10E,14Z)-eicosatetraenoate [RHEA:61880]
  1-O-methyl-20-hydroxy-(5Z,8Z,11Z,14Z)-eicosatetraenoate + O2 => 1-O-methyl-9-hydroperoxy-20-hydroxy-(5Z,7E,11Z,14Z)-eicosatetraenoate [RHEA:61884]
  1-O-methyl-(9Z,12Z)-octadecadienoate + O2 => 1-O-methyl-(13S)-hydroperoxy-(9Z,11E)-octadecadienoate [RHEA:41756]
  Cofactors: Fe cation
  Regulation: Increased by calcium.
  Location: Cytoplasm. Cytoplasm, perinuclear region
  Function: Catalyzes the regio and stereo-specific incorporation of a single molecule of dioxygen into free and esterified polyunsaturated fatty acids generating lipid hydroperoxides that can be further reduced to the corresponding hydroxy species (PubMed:23382512). In the skin, acts upstream of ALOXE3 on the lineolate moiety of esterified omega-hydroxyacyl-sphingosine (EOS) ceramides to produce an epoxy-ketone derivative, a crucial step in the conjugation of omega-hydroxyceramide to membrane proteins. Therefore plays a crucial role in the synthesis of corneocytes lipid envelope and the establishment of the skin barrier to water loss. May also play a role in the regulation of the expression of airway mucins (By similarity).
Member: Polyunsaturated fatty acid (12S)/(13S)-lipoxygenase, epidermal-type, gene Alox12e, UniProt D3ZQF9, EC 1.13.11.-, 1.13.11.31
  (5Z,8Z,11Z,14Z)-eicosatetraenoate + O2 => (12S)-hydroperoxy-(5Z,8Z,10E,14Z)-eicosatetraenoate [RHEA:10428] PMID:23382512
  1-O-methyl-(9Z,12Z)-octadecadienoate + O2 => 1-O-methyl-(13S)-hydroperoxy-(9Z,11E)-octadecadienoate [RHEA:41756]
  (8Z,11Z,14Z)-eicosatrienoate + O2 => (12S)-hydroperoxy-(8Z,10E,14Z)-eicosatrienoate [RHEA:41328]
  (5Z,8Z,11Z)-eicosatrienoate + O2 => (12S)-hydroperoxy-(5Z,8Z,10E)-eicosatrienoate [RHEA:41324]
  1-O-methyl-(5Z,8Z,11Z,14Z)-eicosatetraenoate + O2 => 1-O-methyl-(12S)-hydroperoxy-(5Z,8Z,10E,14Z)-eicosatetraenoate [RHEA:41315]
  (9Z,12Z)-octadecadienoate + O2 => (13S)-hydroperoxy-(9Z,11E)-octadecadienoate [RHEA:22780]
  (4Z,7Z,10Z,13Z,16Z,19Z)-docosahexaenoate + O2 => (14S)-hydroperoxy-(4Z,7Z,10Z,12E,16Z,19Z)-docosahexaenoate [RHEA:41332]
  Cofactors: Fe cation
  Regulation: Arachidonate 12-lipoxygenase activity is decreased when the pH decreases from 7.4 to 6.0.
  Location: Cytoplasm
  Function: Catalyzes the regio and stereo-specific incorporation of a single molecule of dioxygen into free and esterified polyunsaturated fatty acids generating lipid hydroperoxides that can be further reduced to the corresponding hydroxy species (PubMed:23382512). Shows increasing catalytic activity within the series arachidonic acid < 5,8,11-eicosatrienoic acid < linoleic acid < 8,11,14-eicosatrienoic acid (By similarity).
Member: Polyunsaturated fatty acid lipoxygenase ALOX15, gene Alox15, UniProt Q02759, EC 1.13.11.31, 1.13.11.33, 1.13.11.-, 1.13.11.12
  (5Z,8Z,11Z,14Z)-eicosatetraenoate + O2 => (12S)-hydroperoxy-(5Z,8Z,10E,14Z)-eicosatetraenoate [RHEA:10428] PMID:15123652, PMID:8117750, PMID:8444196
  (5Z,8Z,11Z,14Z)-eicosatetraenoate + O2 = (15S)-hydroperoxy-(5Z,8Z,11Z,13E)-eicosatetraenoate [RHEA:16869] PMID:8117750, PMID:8444196
  (9Z,12Z)-octadecadienoate + O2 => (13S)-hydroperoxy-(9Z,11E)-octadecadienoate [RHEA:22780]
  (12S)-hydroperoxy-(5Z,8Z,10E,14Z)-eicosatetraenoate => (8S)-hydroxy-(11S,12S)-epoxy-(5Z,9E,14Z)-eicosatrienoate [RHEA:50216] PMID:15123652
  (5Z,8Z,11Z,14Z)-eicosatetraenoate + 2 O2 => (14R,15S)-dihydroperoxy-(5Z,8Z,10E,12E)-eicosatetraenoate [RHEA:50928]
  (5Z,8Z,11Z,14Z)-eicosatetraenoate + 2 O2 => (8S,15S)-dihydroperoxy-(5Z,9E,11Z,13E)-eicosatetraenoate [RHEA:50924]
  (14S,15R)-epoxy-(5Z,8Z,11Z)-eicosatrienoate + O2 => (8S)-hydroperoxy-(14S,15R)-epoxy-(5Z,9E,11Z)-eicosatrienoate [RHEA:50288]
  (14S,15R)-epoxy-(5Z,8Z,11Z)-eicosatrienoate + O2 => (12S)-hydroperoxy-(14S,15R)-epoxy-(5Z,8Z,10E)-eicosatrienoate [RHEA:50284]
  (14R,15S)-epoxy-(5Z,8Z,11Z)-eicosatrienoate + O2 => (5S)-hydroperoxy-(14R,15S)-epoxy-(6E,8Z,11Z)-eicosatrienoate [RHEA:50280]
  (14R,15S)-epoxy-(5Z,8Z,11Z)-eicosatrienoate + O2 => (12S)-hydroperoxy-(14R,15S)-epoxy-(5Z,8Z,10E)-eicosatrienoate [RHEA:50276]
  (15R)-hydroperoxy-(5Z,8Z,11Z,13E)-eicosatetraenoate => 15-oxo-(5Z,8Z,11Z,13E)-eicosatetraenoate + H2O [RHEA:50152]
  (15S)-hydroperoxy-(5Z,8Z,11Z,13E)-eicosatetraenoate => (14S,15S)-epoxy-(5Z,8Z,10E,12E)-eicosatetraenoate + H2O [RHEA:50140]
  (4Z,7Z,10Z,13Z,16Z)-docosapentaenoate + O2 => 14-hydroperoxy-(4Z,7Z,10Z,12E,16Z)-docosapentaenoate [RHEA:50824]
  (7Z,10Z,13Z,16Z,19Z)-docosapentaenoate + O2 => 14-hydroperoxy-(7Z,10Z,12E,16Z,19Z)-docosapentaenoate [RHEA:50836]
  (4Z,7Z,10Z,13Z,16Z,19Z)-docosahexaenoate + O2 => (14S)-hydroperoxy-(4Z,7Z,10Z,12E,16Z,19Z)-docosahexaenoate [RHEA:41332]
  (4Z,7Z,10Z,13Z,16Z,19Z)-docosahexaenoate + O2 => (17S)-hydroperoxy-(4Z,7Z,10Z,13Z,15E,19Z)-docosahexaenoate [RHEA:50840]
  (7S)-hydroperoxy-(4Z,8E,10Z,13Z,16Z,19Z)-docosahexaenoate + O2 => (7S,14S)-dihydroperoxy-(4Z,8E,10Z,12E,16Z,19Z)-docosahexaenoate [RHEA:64724]
  (7S)-hydroperoxy-(4Z,8E,10Z,13Z,16Z,19Z)-docosahexaenoate + O2 => (7S,17S)-dihydroperoxy-(4Z,8E,10Z,13Z,15E,19Z)-docosahexaenoate [RHEA:64728]
  (4Z,7Z,10Z,13Z,16Z,19Z)-docosahexaenoate + O2 => (11S)-hydroperoxy-(4Z,7Z,9E,13Z,16Z,19Z)-docosahexaenoate [RHEA:64732]
  N-(5Z,8Z,11Z,14Z)-eicosatetraenoyl-taurine + O2 => N-(12S)-hydroperoxy-(5Z,8Z,10E,14Z)-eicosatetraenoyl-taurine [RHEA:50160]
  N-(5Z,8Z,11Z,14Z)-eicosatetraenoyl-gamma-aminobutanoate + O2 => N-(12S)-hydroperoxy-(5Z,8Z,10E,14Z)-eicosatetraenoyl-gamma-aminobutanoate [RHEA:50176]
  N-(5Z,8Z,11Z,14Z)-eicosatetraenoyl-glycine + O2 => N-(12S)-hydroperoxy-(5Z,8Z,10E,14Z)-eicosatetraenoyl-glycine [RHEA:50168]
  N-(5Z,8Z,11Z,14Z)-eicosatetraenoyl-L-alanine + O2 => N-(12S)-hydroperoxy-(5Z,8Z,10E,14Z)-eicosatetraenoyl-alanine [RHEA:50172]
  N-(5Z,8Z,11Z,14Z)-eicosatetraenoyl-taurine + O2 => N-(15S)-hydroperoxy-(5Z,8Z,11Z,13E)-eicosatetraenoyl-taurine [RHEA:50156]
  N-(5Z,8Z,11Z,14Z)-eicosatetraenoyl-gamma-aminobutanoate + O2 => N-(15S)-hydroperoxy-(5Z,8Z,11Z,13E)-eicosatetraenoyl-gamma-aminobutanoate [RHEA:50180]
  N-(5Z,8Z,11Z,14Z)-eicosatetraenoyl-glycine + O2 => N-(15S)-hydroperoxy-(5Z,8Z,11Z,13E)-eicosatetraenoyl-glycine [RHEA:50188]
  N-(5Z,8Z,11Z,14Z)-eicosatetraenoyl-L-alanine + O2 => N-(15S)-hydroperoxy-(5Z,8Z,11Z,13E)-eicosatetraenoyl-alanine [RHEA:50184]
  Cofactors: Fe cation
  Location: Cytoplasm, cytosol. Cell membrane; Peripheral membrane protein. Lipid droplet
  Function: Non-heme iron-containing dioxygenase that catalyzes the stereo-specific peroxidation of free and esterified polyunsaturated fatty acids generating a spectrum of bioactive lipid mediators (PubMed:15123652, PubMed:23382512, PubMed:8117750, PubMed:8444196). It inserts peroxyl groups at C12 or C15 of arachidonate ((5Z,8Z,11Z,14Z)-eicosatetraenoate) producing both 12-hydroperoxyeicosatetraenoate/12-HPETE and 15-hydroperoxyeicosatetraenoate/15-HPETE (PubMed:15123652, PubMed:23382512, PubMed:8117750, PubMed:8444196). It may then act on 12-HPETE to produce hepoxilins, which may show pro-inflammatory properties (PubMed:15123652, PubMed:23382512). Can also peroxidize linoleate ((9Z,12Z)-octadecadienoate) to 13-hydroperoxyoctadecadienoate. May participate in the sequential oxidations of DHA ((4Z,7Z,10Z,13Z,16Z,19Z)-docosahexaenoate) to generate specialized pro-resolving mediators (SPMs)like resolvin D5 ((7S,17S)-diHPDHA) and (7S,14S)-diHPDHA, that actively down-regulate the immune response and have anti-aggregation properties with platelets. Can convert epoxy fatty acids to hydroperoxy-epoxides derivatives followed by an intramolecular nucleophilic substitution leading to the formation of monocyclic endoperoxides (By similarity). Plays an important role during the maintenance of self-tolerance by peroxidizing membrane-bound phosphatidylethanolamine which can then signal the sorting process for clearance of apoptotic cells during inflammation and prevent an autoimmune response. In addition to its role in the immune and inflammatory responses, this enzyme may play a role in epithelial wound healing in the cornea through production of lipoxin A4 (LXA(4)) and docosahexaenoic acid-derived neuroprotectin D1 (NPD1; 10R,17S-HDHA), both lipid autacoids exhibit anti-inflammatory and neuroprotective properties. Furthermore, it may regulate actin polymerization which is crucial for several biological processes such as the phagocytosis of apoptotic cells. It is also implicated in the generation of endogenous ligands for peroxisome proliferator activated receptor (PPAR-gamma), hence modulating macrophage development and function. It may also exert a negative effect on skeletal development by regulating bone mass through this pathway. As well as participates in ER stress and downstream inflammation in adipocytes, pancreatic islets, and liver (By similarity). Finally, it is also involved in the cellular response to IL13/interleukin-13 (By similarity).
  Evidence for the pathway: experimental (PMID:15123652, PMID:8117750, PMID:8444196)
Member: Polyunsaturated fatty acid lipoxygenase ALOX15B, gene Alox15b, UniProt Q8K4F2, EC 1.13.11.33, 1.13.11.-
  (5Z,8Z,11Z,14Z)-eicosatetraenoate + O2 => (15S)-hydroperoxy-(5Z,8Z,11Z,13E)-eicosatetraenoate [RHEA:16869] PMID:23382512
  (9Z,12Z)-octadecadienoate + O2 => 13-hydroperoxy-(9Z,11E)-octadecadienoate [RHEA:48848] PMID:23382512
  (5S)-hydroxy-(6E,8Z,11Z,14Z)-eicosatetraenoate + O2 => (5S)-hydroxy-(15S)-hydroperoxy-(6E,8Z,11Z,13E)-eicosatetraenoate [RHEA:53660]
  (5Z,8Z,11Z,14Z)-eicosatetraenoate + O2 => 5-hydroperoxy-(6E,8Z,11Z,14Z)-eicosatetraenoate [RHEA:48844]
  (5S,6R)-dihydroxy-(7E,9E,11Z,14Z)-eicosatetraenoate + O2 => (5S,6R)-dihydroxy-(15S)-hydroperoxy-(7E,9E,11Z,13E)-eicosatetraenoate [RHEA:53656]
  (5S)-hydroperoxy-(6E,8Z,11Z,14Z)-eicosatetraenoate + O2 => (5S,15S)-dihydroperoxy-(6E,8Z,11Z,13E)-eicosatetraenoate [RHEA:53652]
  2-(5Z,8Z,11Z,14Z-eicosatetraenoyl)-glycerol + O2 => 2-[15(S)-hydroperoxy-(5Z,8Z,11Z,13E)-eicosatetraenoyl]-glycerol [RHEA:53332]
  (8S)-hydroperoxy-(5Z,9E,11Z,14Z)-eicosatetraenoate + O2 => (8S,15S)-dihydroperoxy-(5Z,9E,11Z,13E)-eicosatetraenoate [RHEA:50932]
  N-(5Z,8Z,11Z,14Z)-eicosatetraenoyl-L-alanine + O2 => N-(15S)-hydroperoxy-(5Z,8Z,11Z,13E)-eicosatetraenoyl-alanine [RHEA:50184]
  N-(5Z,8Z,11Z,14Z)-eicosatetraenoyl-gamma-aminobutanoate + O2 => N-(15S)-hydroperoxy-(5Z,8Z,11Z,13E)-eicosatetraenoyl-gamma-aminobutanoate [RHEA:50180]
  N-(5Z,8Z,11Z,14Z)-eicosatetraenoyl-glycine + O2 => N-(15S)-hydroperoxy-(5Z,8Z,11Z,13E)-eicosatetraenoyl-glycine [RHEA:50188]
  N-(5Z,8Z,11Z,14Z)-eicosatetraenoyl-taurine + O2 => N-(15S)-hydroperoxy-(5Z,8Z,11Z,13E)-eicosatetraenoyl-taurine [RHEA:50156]
  2-(5Z,8Z,11Z,14Z-eicosatetraenoyl)-glycerol + O2 => 2-[12-hydroperoxy-(5Z,8Z,10E,14Z)-eicosatetraenoyl]-glycerol [RHEA:63224]
  1-octadecanoyl-2-(5Z,8Z,11Z,14Z-eicosatetraenoyl)-sn-glycero-3-phosphocholine + O2 => 1-octadecanoyl-2-(15-hydroperoxy-5Z,8Z,11Z,13E-eicosatetraenoyl)-sn-glycero-3-phosphocholine [RHEA:63264]
  a 1-acyl-2-(5Z,8Z,11Z,14Z-eicosatetraenoyl)-sn-glycero-3-phospho-(1D-myo-inositol) + O2 => a 1-acyl-2-(15-hydroperoxy-5Z,8Z,11Z,13E-eicosatetraenoyl)-sn-glycero-3-phospho-(1D-myo-inositol) [RHEA:63276]
  a 1-acyl-2-(8Z,11Z,14Z-eicosatrienoyl)-sn-glycero-3-phospho-(1D-myo-inositol) + O2 => a 1-acyl-2-(15-hydroperoxy-8Z,11Z,13E-eicosatrienoyl)-sn-glycero-3-phospho-(1D-myo-inositol) [RHEA:63280]
  1-octadecanoyl-2-(5Z,8Z,11Z,14Z)-eicosatetraenoyl-sn-glycero-3-phosphoethanolamine + O2 => 1-octadecanoyl-2-(15-hydroperoxy-5Z,8Z,11Z,13E-eicosatetraenoyl)-sn-glycero-3-phosphoethanolamine [RHEA:63268]
  1-octadecanoyl-2-(5Z,8Z,11Z,14Z-eicosatetraenoyl)-sn-glycero-3-phospho-(1D-myo-inositol) + O2 => 1-octadecanoyl-2-(15-hydroperoxy-5Z,8Z,11Z,13E-eicosatetraenoyl)-sn-glycero-3-phospho-(1D-myo-inositol) [RHEA:63272]
  (8Z,11Z,14Z)-eicosatrienoate + O2 => 15-hydroperoxy-(8Z,11Z,13E)-eicosatrienoate [RHEA:63312]
  (7S)-hydroperoxy-(4Z,8E,10Z,13Z,16Z,19Z)-docosahexaenoate + O2 => (7S,17S)-dihydroperoxy-(4Z,8E,10Z,13Z,15E,19Z)-docosahexaenoate [RHEA:64728]
  Cofactors: Fe cation
  Location: Cytoplasm, cytosol. Cell membrane. Cytoplasm, cytoskeleton. Membrane; Peripheral membrane protein. Cell junction, adherens junction. Cell junction, focal adhesion. Nucleus
  Function: Non-heme iron-containing dioxygenase that catalyzes the stereo-specific peroxidation of free and esterified polyunsaturated fatty acids (PUFAs) generating a spectrum of bioactive lipid mediators (PubMed:23382512). Inserts a peroxyl group at C15 of arachidonate ((5Z,8Z,11Z,14Z)-eicosatetraenoate) producing (15S)-hydroperoxyeicosatetraenoate/(15S)-HPETE (PubMed:23382512). Also peroxidizes linoleate ((9Z,12Z)-octadecadienoate) to 13-hydroperoxyoctadecadienoate/13-HPODE (PubMed:23382512). Oxygenates arachidonyl derivatives such as 2-arachidonoylglycerol (2-AG) leading to the production and extracellular release of 15-hydroxyeicosatetraenoyl glycerol (15-HETE-G) that acts as a peroxisome proliferator-activated receptor alpha agonist. Has the ability to efficiently class-switch ALOX5 pro-inflammatory mediators into anti-inflammatory intermediates. Participates in the sequential oxidations of DHA ((4Z,7Z,10Z,13Z,16Z,19Z)-docosahexaenoate) to generate specialized pro-resolving mediators (SPMs) resolvin D5 ((7S,17S)-diHPDHA), which can actively down-regulate the immune response and have anti-aggregation properties with platelets. In addition to free PUFAs hydrolyzed from phospholipids, it directly oxidizes PUFAs esterified to membrane-bound phospholipids. Has no detectable 8S-lipoxygenase activity on arachidonate but reacts with (8S)-HPETE to produce (8S,15S)-diHPETE. May regulate progression through the cell cycle and cell proliferation. May also regulate cytokine secretion by macrophages and therefore play a role in the immune response. May also regulate macrophage differentiation into proatherogenic foam cells (By similarity).
  Evidence for the pathway: experimental (PMID:23382512)
Member: Hydroperoxide isomerase ALOXE3, gene Aloxe3, UniProt D3ZKX9, EC 4.2.1.152, 5.4.4.7
  a hydroperoxyeicosatetraenoate => a hydroxy-epoxy-eicosatetraenoate [RHEA:55560]
  a hydroperoxyeicosatetraenoate => an oxoeicosatetraenoate + H2O [RHEA:55556]
  (12R)-hydroperoxy-(5Z,8Z,10E,14Z)-eicosatetraenoate => (8R)-hydroxy-(11R,12R)-epoxy-(5Z,9E,14Z)-eicosatrienoate [RHEA:37939]
  (12S)-hydroperoxy-(5Z,8Z,10E,14Z)-eicosatetraenoate => (8R)-hydroxy-(11S,12S)-epoxy-(5Z,9E,14Z)-eicosatrienoate [RHEA:37955]
  (12S)-hydroperoxy-(5Z,8Z,10E,14Z)-eicosatetraenoate => (10R)-hydroxy-(11S,12S)-epoxy-(5Z,8Z,14Z)-eicosatrienoate [RHEA:37951]
  (15S)-hydroperoxy-(5Z,8Z,11Z,13E)-eicosatetraenoate => (13R)-hydroxy-(14S,15S)-epoxy-(5Z,8Z,11Z)-eicosatrienoate [RHEA:37959]
  (5S)-hydroperoxy-(6E,8Z,11Z,14Z)-eicosatetraenoate => 7R-hydroxy-5S,6S-epoxy-(8Z,11Z,14Z)-eicosatrienoate [RHEA:41251]
  (13S)-hydroperoxy-(9Z,11E)-octadecadienoate => 11-hydroxy-(12S,13S)-epoxy-(9Z)-octadecenoate [RHEA:50212]
  N-[omega-(9R)-hydroperoxy-(10E,12Z)-octadecadienoyloxy]acyl-beta-D-glucosyl-(1<->1)-octadecasphing-4E-enine => a N-[omega-(9R,10R)-epoxy-(13R)-hydroxy-(11E)-octadecenoyloxy]acyl-beta-D-glucosyl-(1<->1)-sphing-4E-enine [RHEA:40503]
  a N-[omega-(9R)-hydroperoxy-(10E,12Z)-octadecadienoyloxy]-acylsphin-4E-enine => a N-[omega-(9R,10R)-epoxy-(13R)-hydroxy-(11E)-octadecenoyloxy]-acylsphing-4E-enine [RHEA:41243]
  (12R)-hydroperoxy-(5Z,8Z,10E,14Z)-eicosatetraenoate => 12-oxo-(5Z,8Z,10E,14Z)-eicosatetraenoate + H2O [RHEA:37943]
  (12S)-hydroperoxy-(5Z,8Z,10E,14Z)-eicosatetraenoate => 12-oxo-(5Z,8Z,10E,14Z)-eicosatetraenoate + H2O [RHEA:37947]
  (15S)-hydroperoxy-(5Z,8Z,11Z,13E)-eicosatetraenoate => 15-oxo-(5Z,8Z,11Z,13E)-eicosatetraenoate + H2O [RHEA:48636]
  (13S)-hydroperoxy-(9Z,11E)-octadecadienoate => 13-oxo-(9Z,11E)-octadecadienoate + H2O [RHEA:48716]
  (8S)-hydroperoxy-(5Z,9E,11Z,14Z)-eicosatetraenoate => (10R)-hydroxy-(8S,9S)-epoxy-(5Z,11Z,14Z)-eicosatrienoate [RHEA:37931]
  (8R)-hydroperoxy-(5Z,9E,11Z,14Z)-eicosatetraenoate => 8-oxo-(5Z,9E,11Z,14Z)-eicosatetraenoate + H2O [RHEA:37935]
  (8S)-hydroperoxy-(5Z,9E,11Z,14Z)-eicosatetraenoate => 8-oxo-(5Z,9E,11Z,14Z)-eicosatetraenoate + H2O [RHEA:37927]
  Cofactors: Fe cation
  Location: Cytoplasm
  Function: Non-heme iron-containing lipoxygenase which is atypical in that it displays a prominent hydroperoxide isomerase activity and a reduced lipoxygenases activity. The hydroperoxide isomerase activity catalyzes the isomerization of hydroperoxides, derived from arachidonic and linoleic acid by ALOX12B, into hepoxilin-type epoxyalcohols and ketones. In presence of oxygen, oxygenates polyunsaturated fatty acids, including arachidonic acid, to produce fatty acid hydroperoxides. In the skin, acts downstream of ALOX12B on the linoleate moiety of esterified omega-hydroxyacyl-sphingosine (EOS) ceramides to produce an epoxy-ketone derivative, a crucial step in the conjugation of omega-hydroxyceramide to membrane proteins. Therefore plays a crucial role in the synthesis of corneocytes lipid envelope and the establishment of the skin barrier to water loss. In parallel, it may have a signaling function in barrier formation through the production of hepoxilins metabolites (By similarity). Also plays a role in adipocyte differentiation through hepoxilin A3 and hepoxilin B3 production which in turn activate PPARG (By similarity). Through the production of hepoxilins in the spinal cord, it may regulate inflammatory tactile allodynia (PubMed:23382512).
  Evidence for the pathway: by similarity

Pathway: hydroperoxy eicosatetraenoic acid biosynthesis (lipid metabolism) in Rattus norvegicus (Rat).
